Gene cluster studied by experiment.
Organism: Maricaulis maris
Genome: CP000449.1, 288889-301419
Loci: Mmar10_0253-Mmar10_0261
Evidence: sequence homology analysis, NMR, size-exclusion chromatography, clone and expression, recombinant protein expression, enzyme kinetic analysis
PMID: 29795267

Genes in order:

Mmar10_0253, 1-3036 (+): transporter, TC 1.B.14.12.1
Mmar10_0254, 3250-4011 (+): transcription factor, GntR,DBD-SUPERFAMILY + 0037767
Mmar10_0255, 4127-6349 (+): CAZyme, PL6 + PL6_1
Mmar10_0256, 6346-8514 (+): CAZyme, PL17_2 + PL17
Mmar10_0257, 8518-8910 (+): signal transduction protein, AraC_binding
Mmar10_0258, 8910-10232 (+): transporter, TC 2.A.1.14.25
Mmar10_0259, 10259-11011 (+): short-chain dehydrogenase/reductase SDR
Mmar10_0260, 11031-12008 (+): signal transduction protein, PfkB
Mmar10_0261, 12001-12531 (+): hypothetical protein
Mmar10_0262, 12531-12531 (+): 2-keto-4-pentenoate hydratase, putative

This is alginate degradation locus of Maricaulis maris (PUL0052).